Operon: hemH
Species: Escherichia coli K-12 MG1655
Database: RegulonDB 14.5
Location: 498055-499017, forward strand
Promoter sequences: the transcription start is the capital letter

Genes in order:
1. hemH (b0475): ferrochelatase

Transcription units:
- hemH, from promoter hemHp (sigma70), start -24 from hemH, sequence tgatttgacctctcacagcaattagttcttcttcctcacttttccgctacaattatcaacAagttgaatcgataagaggcg; activated by OxyR; repressed by RyhB. Weak evidence, PMID 11443091, 32571968.
